Participants:
- ethane-1-sulfonate [ethanesulfonate]: CHEBI:61909; formula C2H5O3S, charge -1; SMILES CCS(=O)(=O)[O-]
- FMNH2 [FMNH2(2−)]: CHEBI:57618; formula C17H21N4O9P, charge -2; SMILES Cc1cc2c(cc1C)N(C[C@H](O)[C@H](O)[C@H](O)COP(=O)([O-])[O-])c1[nH]c(=O)[nH]c(=O)c1N2
- O2 [dioxygen]: CHEBI:15379; formula O2, charge 0; SMILES O=O
- acetaldehyde: CHEBI:15343; formula C2H4O, charge 0; SMILES CC=O
- FMN [FMN(3−)]: CHEBI:58210; formula C17H18N4O9P, charge -3; SMILES Cc1cc2nc3c(=O)[n-]c(=O)nc-3n(C[C@H](O)[C@H](O)[C@H](O)COP(=O)([O-])[O-])c2cc1C
- sulfite: CHEBI:17359; formula O3S, charge -2; SMILES O=S([O-])[O-]
- H2O [water]: CHEBI:15377; formula H2O, charge 0; SMILES O
- 2 x H(+) [hydron]: CHEBI:15378; formula H, charge 1; SMILES [H+]
Reaction SMILES (left to right): CCS(=O)(=O)[O-].CC1=C(C)C=C2C(=C1)NC1=C(NC(=O)NC1=O)N2C[C@H](O)[C@H](O)[C@H](O)COP(=O)([O-])[O-].O=O>>[H]C(C)=O.CC1=C(C)C=C2C(=C1)/N=C1/C(=O)[N-]C(=O)N=C1N2C[C@H](O)[C@H](O)[C@H](O)COP(=O)([O-])[O-].O=S([O-])[O-].[H]O[H].[H+].[H+]
Status: approved, chemically balanced.

Literature: PMID:10480865

These participants make up RHEA:29727: ethane-1-sulfonate + FMNH2 + O2 = acetaldehyde + FMN + sulfite + H2O + 2 H(+)
Gene Ontology function: GO:0008726 alkanesulfonate monooxygenase activity
Specific form of: an alkanesulfonate + FMNH2 + O2 = an aldehyde + FMN + sulfite + H2O + 2 H(+) (RHEA:23064)
